A drug

[Properties]
Formula: C13H21NO3. HCl
Exact mass: 275.1288
Mol weight: 275.77

[Efficacy]
Bronchodilator, beta2-Adrenergic receptor agonist

[Targets]
ADRB2

[Pathways of the targets]
Calcium signaling pathway (hsa04020)
cAMP signaling pathway (hsa04024)
Neuroactive ligand-receptor interaction (hsa04080)

[Interactions]
Drug interaction

[Class]
Cardiovascular agent
DG01456  Adrenergic receptor agonist
DG01455  beta-Adrenergic receptor agonist
DG01452  beta2-Adrenergic receptor agonist
DG01951  Catecholamine adrenergic receptor agonist

The drug described above: Isoetharine hydrochloride (USP)
KEGG drug D02093
Also called: BETA-2 (TN)

[Classification]
Anatomical Therapeutic Chemical (ATC) classification > R RESPIRATORY SYSTEM > R03 DRUGS FOR OBSTRUCTIVE AIRWAY DISEASES > R03A ADRENERGICS, INHALANTS > R03AC Selective beta-2-adrenoreceptor agonists > R03AC07 Isoetarine
Drug groups > Cardiovascular agent > DG01456  Adrenergic receptor agonist > DG01455  beta-Adrenergic receptor agonist > DG01452  beta2-Adrenergic receptor agonist > DG01234  Isoetharine
Drug groups > Cardiovascular agent > DG01951  Catecholamine adrenergic receptor agonist > DG01234  Isoetharine
Target-based classification of drugs > G Protein-coupled receptors > Rhodopsin family > Adrenaline > ADRB2

[Comment]
ATC code: R03AC07
Chemical structure group: DG01234

[Cross-references]
CAS: 2576-92-3
PubChem: 7849154
LigandBox: D02093
J-GLOBAL: J364.959H
